CNOT12 (tankyrase 1 binding protein 1, 182kDa)
Signalling relations curated in SPIKE. Organism: Homo sapiens.

Upstream: ATM regulates (effect not stated) CNOT12 by phosphorylation [Matsuoka 2007, PMID 17525332]
Interacts with: CCR4 (IP) [PMID 17452450]; TOB1 [PMID 18377426]